Pathway: phosphatidylethanolamine biosynthesis
Organism: Brucella suis (strain ATCC 23445 / NCTC 10510)

Class: Phospholipid metabolism

Sub-pathway: phosphatidylethanolamine from CDP-diacylglycerol
Step 2 of 2: Phosphatidylserine decarboxylase proenzyme, gene psd (BSUIS_A0469), UniProt B0CKC7, EC 4.1.1.65
  a 1,2-diacyl-sn-glycero-3-phospho-L-serine + H(+) = a 1,2-diacyl-sn-glycero-3-phosphoethanolamine + CO2 [RHEA:20828]
  Cofactors: pyruvate
  Location: Cell membrane; Peripheral membrane protein
  Function: Catalyzes the formation of phosphatidylethanolamine (PtdEtn) from phosphatidylserine (PtdSer).
  Evidence for the pathway: by sequence model
